RPS16A (SGD:S000004751)
GO-CAM causal activity model. Organism: Saccharomyces cerevisiae S288C.

Annotated activities:
- RPS16A acts in maturation of SSU-rRNA from tricistronic rRNA transcript (SSU-rRNA, 5.8S rRNA, LSU-rRNA) [genetic interaction: PMID 16246728]
- RPS16A has structural constituent of ribosome [author statement without traceable support: PMID 9559554]
Other statements:
- RPS16A (part of 90S preribosome) [high throughput direct assay: PMID 12150911]
- RPS16A (part of cytosolic small ribosomal subunit) [author statement without traceable support: PMID 9559554]